Regulated entity: NARS1
Type: protein
Organism: Homo sapiens
Identifier: O43776
Protein name: Asparagine--tRNA ligase, cytoplasmic

Curated causal relations that act on it:
1. ATF4 (Cyclic AMP-dependent transcription factor ATF-4) increases the expression of NARS1 by transcriptional regulation.
  Evidence (PMID 33384352; Homo sapiens): QRICH1 promotes the expression of translation-related genes. our combined ChIP-seq and RNA-seq analyses identified that QRICH1 and ATF4 were enriched at the promoters of these specific tRNA synthetases, and that ER stress positively regulated their transcription (Fig. 4I). Together, these findings suggest that QRICH1 and ATF4 modulate tRNA metabolic processes to promote secreted protein synthesis during ER stress.